Schematic diagram of apoptosis-inducing pathway by Velcade
Targeted proteasome inhibition by Velcade induces apoptosis in human mesothelioma and breast cancer cell lines. Ying Wang, et al. Cancer Chemother Pharmacol. ;66(3):10.1007/s00280-009-1181-8. PMC3826182, Fig. 8

Candidate Homo sapiens genes, from OCR of the figure and alias matching: XIAP, CCAR1, XAF1, TNFRSF19
